2-O-acetyl-3-O-trans-coutarate biosynthesis (MetaCyc pathway)

2 reactions in ModelSEED biochemistry, ordered through shared intermediates.

1. meso-Tartrate + 1-O-coumaroyl-beta-D-glucose <=> D-Glucose + (2R,3S)-trans-coutarate
  p-coumaroylglucose tartrate acyltransferase, rxn42486; dG'0 1.8 +/- 0.6 kcal/mol (eQuilibrator)
2. Acetyl-CoA + (2R,3S)-trans-coutarate <=> CoA + 2-O-acetyl-3-O-trans-(p-coumaroyl)-meso-tartarate
  acetyl-CoA coutarate acyltransferase, rxn47710; dG'0 1.1 +/- 0.6 kcal/mol (eQuilibrator)

Classes: Cinnamate Biosynthesis; Phenylpropanoid Derivative Biosynthesis; Secondary Metabolite Biosynthesis